Functional roles, each with the reactions it catalyses.

Ribosomal large subunit pseudouridine synthase B (EC 4.2.1.70)
  Uracil + ribose-5-phosphate <=> H2O + Pseudouridine 5'-phosphate (rxn00776)
Chromosome partition protein smc
  (nothing) <=> DNA replication (rxn13783)
Segregation and condensation protein A
  (nothing) <=> DNA replication (rxn13783)
Segregation and condensation protein B
  (nothing) <=> DNA replication (rxn13783)
Ribonuclease III (EC 3.1.26.3)
  (nothing) <=> RNA transcription (rxn13784)

Name of this SEED subsystem: Two cell division clusters relating to chromosome partitioning
Class: Cell Division and Cell Cycle > Cell cycle in Prokaryota